Organism: Escherichia coli K-12 MG1655
Source: RegulonDB 14.5
Location: 2308691-2310405, reverse strand
Promoter sequences: the transcription start is the capital letter

Genes in order:
1. ada (b2213): DNA-binding transcriptional dual regulator / DNA repair protein Ada
2. alkB (b2212): DNA oxidative demethylase

Transcription units:
- ada, alkB, from promoter adap2 (sigma38), start -22 from ada, sequence aaaaattaaagcgcaagattgttggtttttgcgtgatggtgaccgggcagcctaaaggctAtccttaaccagggagctgat; activated by Ada; repressed by Ada. Strong evidence, PMID 3536913, 10049384.
- ada, alkB, from promoter adap (sigma70), start -22 from ada, sequence aaaaattaaagcgcaagattgttggtttttgcgtgatggtgaccgggcagcctaaaggctAtccttaaccagggagctgat; activated by Ada; repressed by Ada. Strong evidence, PMID 3536913, 10049384.
- alkB, from promoter alkBp (sigma70), start -104 from alkB, sequence aaagcggtacgggccgttgccagcgcctgtgccgccaacaagctggctatcataatacccTgtcatcgggtggtccgtggt. Weak evidence, PMID 3536913.

Operon: ada-alkB
